Pathway figure: Sonic Hedgehog Signaling in Basal Cell Nevus Syndrome
Paper: Sonic Hedgehog Signaling in Basal Cell Nevus Syndrome. Mohammad Athar, et al. Cancer Res. ;74(18):4967-4975. PMC4167483, F2
Possible Homo sapiens genes, matched automatically to the figure's text: SMO, SUFU, TNF, MTOR, GSK3B, LRP6, LRP5, EGF, SMAD3, GLI2, CCND1
Possible Mus musculus genes, matched automatically to the figure's text: Smo, Sufu, Tnf, Mtor, Lrp6, Lrp5, Egf, Smad3, Gli1, Gli2, Ccnd1

Caption: The Hh signaling pathway demonstrates complex crosstalk with multiple signaling pathways that modulate cancer pathogenesis. The TNF-mTOR pathway activates Gli1 in a SMO-independent manner. Activated mTOR enhances Gli1 transcriptional activity and oncogenic functions via S6K1-mediated Gli1 phosphorylation at Ser84 which helps to release Gli1 from SUFU. IGF/PI3K/Akt pathway regulates Gli1/2 activities involving modulation of PKA-dependent phosphorylation of Glis, and so are the EGFR/MEK/ERK or TGFβ signaling pathways. In addition, TGFβ can directly induce Gli2 expression independent of Hh signaling and requires Smad3. Wnt signaling also modulates Hh activity although the underlying cascade remains unclear. Coding region determinant-binding protein (CRD-BP), a direct target of Wnt/βCatenin signaling, can bind with Gli1 mRNA promoting tumor growth. Hh signaling can also regulate Wnt signaling through modulation of βCatenin. Atypical protein kinase C ι/λ (aPKC-ι/λ) acts downstream of SMO to phosphorylate and activate Gli1, resulting in its maximal DNA binding and transcriptional activation. GliA, Gli activator; GliR, Gli repressor; TCF, T-cell factor; LEF, lymphoid enhancer binding factor.
